2'-O-all-cis-5,9,12,15-octadecatetraenoyl-sulfoquinovosyldiacylglycerol (2'-18:4(5,9,12,15)/18:1(9Z)/16:0) (cpd30175) in ModelSEED biochemistry

Formed in:
- coniferonyl-coa + Sulfoquinovosyldiacylglycerol (1-(9Z)-octadecenoyl,2-hexadecanoyl, 18:1(9Z)/16:0) <=> CoA + 2'-O-all-cis-5,9,12,15-octadecatetraenoyl-sulfoquinovosyldiacylglycerol (2'-18:4(5,9,12,15)/18:1(9Z)/16:0) (rxn35085)
Consumed in:
- 2 NADH + O2 + 2 H+ + 2'-O-all-cis-5,9,12,15-octadecatetraenoyl-sulfoquinovosyldiacylglycerol (2'-18:4(5,9,12,15)/18:1(9Z)/16:0) <=> 2 H2O + 2 NAD + 2'-O-all-cis-5,9,12,15-octadecatetraenoyl-sulfoquinovosyldiacylglycerol (2'-18:4(5,9,12,15)/18:2(9Z,12Z)/16:0) (rxn34865)